MNXR163405: acyl-[glycerolipid],ferrocytochrome b5:oxygen oxidoreductase [omega(9-4),omega(9-5) cis-dehydrogenating]

Reaction: a (5Z,9Z,12Z)-octadecatrienoyl-containing glycerolipid (MNXM148746) + 2 Ferricytochrome b5 (MNXM726598) + 2 H2O (WATER) = 2 Ferrocytochrome b5 (MNXM726616) + O2 (MNXM735438) + Linoleoyl-[glycerolipid] (MNXM8846)
Not balanced or not checked.
Compounds:
- a (5Z,9Z,12Z)-octadecatrienoyl-containing glycerolipid (MNXM148746; chebi:88238), C18H29O*, charge 0, SMILES [*]C(=O)CCC/C=C\CC/C=C\C/C=C\CCCCC
- Ferricytochrome b5 (MNXM726598; keggC:C00996)
- H2O (WATER; mnx:WATER), H2O, charge 0, SMILES [H]O[H]
- Ferrocytochrome b5 (MNXM726616; keggC:C00999)
- O2 (MNXM735438; chebi:15379), O2, charge 0, SMILES O=O
- Linoleoyl-[glycerolipid] (MNXM8846; keggC:C21529), C18H31O*, charge 0, SMILES [*]C(=O)CCCCCCC/C=C\C/C=C\CCCCC
EC numbers: 1.14.19.12 (acyl-lipid omega-(9-4) desaturase)

The same reaction in each source database:
- KEGG R11644 (acyl-[glycerolipid],ferrocytochrome b5:oxygen oxidoreductase [omega(9-4),omega(9-5) cis-dehydrogenating]): Linoleoyl-[glycerolipid] + 2 Ferrocytochrome b5 + Oxygen + 2 H+ <=> Pinolenoyl-[glycerolipid] + 2 Ferricytochrome b5 + 2 H2O
